RASGEF1C (Homo sapiens): relations recorded in Comparative Toxicogenomics Database
Gene-to-gene relations here were derived automatically, often by joining two papers through a shared chemical. They need not mean that one gene acts on the other.

RASGEF1C has its expression controlled by NOG [PMID 27188386].
RASGEF1C is affected by Aflatoxin B2 alpha [PMID 30157460]; Arsenic [PMID 25304211]; CGP 52608 [PMID 28238834]; S-(1,2-dichlorovinyl)-L-cysteine [PMID 35811015]; acrylamide [PMID 32763439]; benzo[a]pyrene [PMID 27901495, 30157460]; dorsomorphin [PMID 27188386]; lead(0) [PMID 28903495]; lipopolysaccharide [PMID 35811015]; phenylmercury acetate [PMID 26272509, 27188386]; valproic acid [PMID 29154799].
RASGEF1C is in a complex with RORA.